Yy1: innate immunity interactions
Curated in InnateDB. Organism: Mus musculus.

- Yy1 physically associates with Cr2 promoter (physical association; Cr2 DNA). chromatin immunoprecipitation assay, b cell, spleen, PMID 17140663; chromatin immunoprecipitation assay, splenocyte, spleen, PMID 17513763
- Yy1 physically associates with Fcer2a promoter (physical association; Fcer2a DNA). chromatin immunoprecipitation assay, b cell, spleen, PMID 17140663
- Yy1 physically associates with Ifng promoter (physical association; Ifng DNA). chromatin immunoprecipitation assay, T-helper 1 cell, spleen, PMID 21624129